# Ziram
KEGG compound C15229

[Properties]
  Formula: (C3H6NS2)2. Zn
  Exact mass: 303.9175
  Mol weight: 305.82

[Classification]
  Endocrine disrupting compounds > Pesticides and herbicides > Dithiocarbamate pesticides
  Pesticides > Pesticides > Fungicides > Dithiocarbamate fungicides

[Cross-references]
  CAS: 137-30-4
  PubChem: 17396226
  NIKKAJI: J23.401J
